One subsystem of iEKO11_1354, a genome-scale metabolic model of Escherichia coli KO11FL: 5 reactions and 6 genes.

1. Glutathione peridoxase, EC 1.11.1.9
   2 Reduced glutathione + Hydrogen peroxide => Oxidized glutathione + 2 H2O  (cytosol)
   Genes: EKO11_2065

2. O-acetyl-L-serine sulfhydrylase, EC 2.5.1.47
   O-Acetyl-L-serine + Thiosulfate => Acetate + S-Sulfo-L-cysteine  (cytosol)
   Genes: EKO11_1308

3. 2-hydroxyhepta-2,4-diene-1,7-dioate isomerase
   2-Hydroxyhepta-2-4-dienedioate <=> 2-Oxohept-3-ene-1,7-dioate  (cytosol)
   Genes: EKO11_3960

4. Agmatine/putrescine antiporter (periplasm)
   Agmatine [periplasm] + Putrescine [cytosol] <=> Agmatine [cytosol] + Putrescine [periplasm]
   Genes: EKO11_3291

5. Diguanylate cyclase
   2 GTP => Cyclic diguanosine monophosphate + 2 Diphosphate  (cytosol)
   Genes: EKO11_2301 or EKO11_2302

Genes: EKO11_2065, EKO11_1308, EKO11_3960, EKO11_3291, EKO11_2301, EKO11_2302

Subsystem: Exchange